Level of organisation: Molecular
Upstream events: Structural changes in lamin A/C
Downstream events: Increased，Cardiac fibrosis
Taxa (evidence): human (moderate), rat (moderate), mouse (moderate)
Life stages: All life stages (moderate)
Sex: Unspecific (low)

Name: Altered Signaling Pathways
Key event 2066, AOP-Wiki

Part of:
- Increased LMNA gene mutation leading to heart failure (AOP 550, as key event)

How it works:
Cells receive, process, and transmit signals to respond to their environment via signaling pathways. Signaling pathways are groups of molecules that work together in a cell to control physiological and metabolic processes. Kinases, for example, are important signaling molecules that can phosphorylate other proteins (Svoboda & Reenstra, 2002). Initiation of signaling pathways is an important component of cellular homeostasis including normal cell development and the response to cellular damage from exposure to external stressors (Esbenshade & Duzic, 2006). Signaling pathways are themselves activated by signals and the same signal can lead to different responses depending on the tissue type (Hamada, et al. 2011; Svoboda & Reenstra, 2002). Examples of signals include the activation of receptors to activate transcriptional targets, induction of receptor-ligand interactions and the initiation of cell-cell contact, or cell-extracellular matrix contact (Hunter, 2000). Many signalling pathways are crucial to intercellular communication via membrane receptors that transduce signals into the cell, while others are activated in an intracellular manner (Svoboda & Reenstra, 2002). Altered signalling (i.e., increase/decrease) can lead to different physiological outcomes, meaning that the directionality of the signaling response, determines the end outcome. For example, increase of the PI3K/Akt/mTOR pathway, which under physiological conditions is responsible for regulating the cell cycle, can lead to increased proliferation and decreased apoptosis. However, a decrease expression of this pathway can lead to an increase in apoptosis and decreased proliferation (Porta et al., 2014; Venkatesulu et al., 2018).

How it is measured or detected:
Method of Measurement | Reference | Description | OECD Approved Assay
Kinase assays | (Svoboda & Reenstra, 2002) | Block kinase with inhibitors to monitor the activity of a kinase of interest. | No
Cell behaviour assays | (Svoboda & Reenstra, 2002) | Signal transduction events of cells are monitored. Cells are exposed to varying levels of signaling proteins and the resulting actions of a cell are observed (changes in structure, cell shape, matrix binding etc.). | No
Ratiometric or single-wavelength dyes | (Svoboda & Reenstra, 2002) | Detects alterations in signal-transduction activities via monitoring changes in detectable wavelengths. | No
Fluorescence microscopy/spectroscopy | (Oksvold et al., 2002) | Measures cell localization, protein interactions, signal propagation, amplification, and integration in the cell in real-time, or upon stimulation. | Yes
Green Fluorescent Protein (GFP) | (Zaccolo and Pozzan, 2000) | GFP assays act as fluorescent reporters but also as a marker of intracellular signalling events i.e. second messengers Ca2+ and cAMP, or for pH in different various cell compartments | No
Fluorescence Resonance Energy Transfer (FRET) | (Bunt and Wouters, 2017) | Assay helps illuminate the interactions between biological molecules | No
Fluorescence recovery after photobleaching (FRAP) | (Svoboda & Reenstra, 2002) | Determines mobility and diffusion of small molecules. | No
Immunoprecipitation | (Svoboda & Reenstra, 2002) | Involves isolating and concentrating a particular protein from mixed samples to detect changes in signalling molecule activity. | Chromatin immunoprecipitation approved for analyzing histone modifications
Immunohistochemistry | (Kurien et al., 2011; Svoboda & Reenstra, 2002) | Northern, western and southern blotting techniques can be used to visualize signal transduction events. For example, antibodies with recognition epitopes can be used to locate active configurations or phosphorylated proteins within a cell or cell lysate. | No
Reverse transcription-quantitative polymerase chain reaction (RT-qPCR) | (Veremeyko et al., 2012; Alwine et al, 1977) | Measures mRNA expression of the gene of interest. | No
Enzyme-linked immunosorbent assay (ELISA) | (Amsen et al., 2009; Engvall & Perlmann, 1972) | Plate-based assay technique using antibodies to detect presence of a protein in a liquid sample. Can be used to identify presence of a protein of interest especially when in low concentrations | No

Taxonomic applicability:
Taxonomic applicability: Altered signaling is applicable to all animals as cell signaling occurs among animal cells. This includes vertebrates such as humans, mice and rats (Nair et al., 2019).
Life stage applicability: This key event is not life stage specific.
Sex applicability: This key event is not sex specific.
Evidence for perturbation by a stressor: Multiple studies show that signaling pathways can be disrupted by many types of stressors including ionizing radiation and altered gravity (Cheng et al., 2020; Coleman et al., 2021; Su et al., 2020; Yentrapalli et al., 2013).

References:
Alwine, J. C., D. J. Kemp and G. R. Stark (1977), “Method for detection of specific RNAs in agarose gels by transfer to diazobenzyloxymethyl-paper and hybridization with DNA probes”, Proceedings of the National Academy of Sciences of the United States of America, Vol. 74/12, United States National Academy of Sciences, Washington, D.C., https://doi.org/10.1073/pnas.74.12.5350
Amsen, D., de Visser, K. E., and Town, T. (2009), “Approaches to determine expression of inflammatory cytokines”, in Inflammation and Cancer, Humana Press, Totowa, https://doi.org/10.1007/978-1-59745-447-6_5
Bunt, G., and F. S. Wouters (2017), “FRET from single to multiplexed signaling events”, Biophysical reviews, Vol. 9, Springer, London, https://doi.org/10.1007/s12551-017-0252-z
Cheng, Y. P. et al. (2017), “Acid sphingomyelinase/ceramide regulates carotid intima-media thickness in simulated weightless rats”, Pflugers Archiv European Journal of Physiology, Vol. 469, Springer, New York, https://doi.org/10.1007/s00424-017-1969-z
Coleman, M. A. et al. (2015), “Low-dose radiation affects cardiac physiology: gene networks and molecular signaling in cardiomyocytes”, American Journal of Physiology - Heart and Circulatory Physiology, Vol. 309/11, American Physiological Society, Rockville, https://doi.org/10.1152/ajpheart.00050.2015
Engvall, E., and P. Perlmann (1972), “Enzyme-Linked Immunosorbent Assay, Elisa”, The Journal of Immunology, Vol. 109/1, American Association of Immunologists, Minneapolis, pp. 129-135
Esbenshade, T. A., and E. Duzic (2006), “Overview of signal transduction”, Current Protocols in Pharmacology, Vol. 31/1, John Wiley & Sons, Ltd., Hoboken, https://doi.org/10.1002/0471141755.ph0201s31
Hamada, N. et al. (2011), “Signaling pathways underpinning the manifestations of ionizing radiation-induced bystander effects”, Current Molecular Pharmacology, Vol. 4/2, Bentham Science Publishers, Sharjah UAE, https://doi.org/10.2174/1874467211104020079
Hunter, T. (2000), “Signaling - 2000 and beyond”, Cell, Vol. 100/1, Cell Press, Cambridge, https://doi.org/10.1016/s0092-8674(00)81688-8
Kurien, B. T. et al. (2011), “An overview of Western blotting for determining antibody specificities for immunohistochemistry”, in Signal Transduction Immunohistochemistry Methods and Protocols, Springer, London, https://doi.org/10.1007/978-1-61779-024-9_3
Nair, A. et al. (2019), “Conceptual Evolution of Cell Signaling”, International journal of molecular sciences, Vol. 20/13, Multidisciplinary Digital Publishing Institute, Basel, https://doi.org/10.3390/ijms20133292
Oksvold, M. P. et al. (2002), “Fluorescent histochemical techniques for analysis of intracellular signaling”, The Journal of Histochemistry and Cytochemistry, Vol. 50/3, SAGE Publications, Thousand Oaks, https://doi.org/10.1177/002215540205000301
Porta, C., C. Paglino and A. Mosca (2014), “Targeting PI3K/Akt/mTOR Signaling in Cancer”, Frontiers in Oncology, Vol. 4, Frontiers Media SA, Lausanne, https://doi.org/10.3389/fonc.2014.00064
Su, Y. T. et al. (2020), “Acid sphingomyelinase/ceramide mediates structural remodeling of cerebral artery and small mesenteric artery in simulated weightless rats”, Life Sciences, Vol. 243, Elsevier, Amsterdam, https://doi.org/10.1016/j.lfs.2019.117253
Svoboda, K. K. and W. R. Reenstra (2002), “Approaches to studying cellular signaling: a primer for morphologists”, The Anatomical record, Vol. 269/2, John Wiley & Sons, Ltd., Hoboken, https://doi.org/10.1002/ar.10074
Venkatesulu, B. P. et al. (2018), “Radiation-Induced Endothelial Vascular Injury: A Review of Possible Mechanisms”, JACC: Basic to Translational Science, Vol. 3/4, Elsevier, Amsterdam, https://doi.org/10.1016/j.jacbts.2018.01.014
Veremeyko, T. et al. (2012), “Detection of microRNAs in microglia by real-time PCR in normal CNS and during neuroinflammation”, Journal of Visualized Experiments: JoVE, Vol. 65, MyJove Corporation, Cambridge, https://doi.org/10.3791/4097
Yentrapalli, R. et al. (2013), “The PI3K/Akt/mTOR pathway is implicated in the premature senescence of primary human endothelial cells exposed to chronic radiation”, PloS one, Vol. 8/8, PLOS, San Francisco, https://doi.org/10.1371/journal.pone.0070024
Zaccolo, M. and T. Pozzan (2000), “Imaging signal transduction in living cells with GFP-based probes”, IUBMB life, Vol. 49/5, John Wiley & Sons, Ltd., Hoboken, https://doi.org/10.1080/152165400410218